Mechanisms of Ang II-induced AT1R-dependent regulation on BK channels
Molecular Mechanisms Underlying Renin-Angiotensin-Aldosterone System Mediated Regulation of BK Channels. Zhen-Ye Zhang, et al. Front Physiol. 2017;8:698. PMC5601423, F2

The mechanisms of Ang II-induced AT1R-dependent regulation on BK channels. AT1R interacts with Gα after binding with Ang II, which leads to the activation of the PKC and enhances NOX-1 complex activity. In turn, the released Gβγ activates the c-Src/c-Abl-dependent signaling pathway, leading to the tyrosine phosphorylation of Cav-1. ROS enhances c-Src/protein tyrosine kinase (PTK) activity, which results in an increase in protein tyrosine phosphorylation. PKC also inhibits the anterograde trafficking of BK channels by influencing the function of Rab-GTPases. In addition, AT1R and BK channels closely co-localize at the cell membrane and have a close protein-protein interaction.

Candidate Homo sapiens genes, from OCR of the figure and alias matching: RAB12, RAB18, PLCZ1, CAV1, ABL1, PLCD3, PLCB1, NOX1, PRKCG, PRKD3, PLCB4, RAB42, RAB3C, RAB39B, PLCD4, IFT22, RAB7A, RAB21, RAB40A, RAB26, PLCD1, PLCG1, RAB38, RABL2A, PRKCH, PRKCI, PRKCQ, PRKCZ, RAB44, RAB19, PLCE1, PLCB2, PLCB3, PRKCA, PRKCB, PLCG2, PRKCE, RAB4B, RAB24, RAB39A, RAB20, PTK2B, RAB34, RAB10, RAB40B, RAB32, RAB14, RAB6B, PRKCD, RAB8B, RAB13, RAB27A, RAB27B, RAB5C, RAB17, RAB33A, RAB28, RAB9A, RAB8A, RAB9B, RAB30, RAB23, RABL3, RAB37, RAB7B, RAB43, RAB41, RAB15, RAB25, RAB22A, RAB40C, RAB1A, RAB2A, RAB3A, RAB40AL, RAB31, RABL2B, RAB6A, RAB5B, RAB2B, RAB11A, RAB29, RAB11B, RAB6C, RAB35, RAB3D, RAB36, RAB4A, RAB5A, RAB1B, RAB33B, RAB3B
